Drug: Inalimarev (CEA, MUC-1, vaccinia virus) (USAN)
KEGG drug D04518
Also called: PANVAC-V; Panvac (TN)

Efficacy
Antineoplastic

Comment
Virotherapy product
Treatment of pancreatic cancer, CEA-bearing tumors

Cross-references
CAS: 685563-13-7
PubChem: 47206365
» Japanese version   » Back
